yur (ZFIN:ZDB-GENE-070117-2479)
Organism: Danio rerio
Type: Gene Ontology causal activity model

Annotated activities:
- ZDB-GENE-070117-2479 acts causally upstream of or within central nervous system maturation [mutant phenotype: PMID 9007242]
- ZDB-GENE-070117-2479 acts causally upstream of or within ventricular system development [mutant phenotype: PMID 9007242]